MNXR185821: reaction in the MetaNetX namespace

Reaction: 2,4-dinitrocyclohexan-1-one (MNXM1106800) + an oxidized factor 420 (MNXM737667) = a reduced factor 420 (MNXM5291) + 2,4-dinitrophenol hydride sigma-complex (MNXM819946)
Not balanced or not checked.
Compounds:
- 2,4-dinitrocyclohexan-1-one (MNXM1106800; seedM:cpd35371), C6H6N2O5, charge -2, SMILES O=C1CC[C-]([N+](=O)[O-])C[C-]1[N+](=O)[O-]
- an oxidized factor 420 (MNXM737667; metacycM:Oxidized-Factor-F420), C19H20N3O11P*, charge -1, SMILES [*]C(=O)[C@H](C)OP(=O)([O-])OC[C@@H](O)[C@@H](O)[C@@H](O)CN1C2=CC(O)=CC=C2C=C2C(=O)NC(=O)N=C21
- a reduced factor 420 (MNXM5291; metacycM:Reduced-Factor-F420), C19H22N3O11P*, charge -1, SMILES [*]C(=O)[C@H](C)OP(=O)([O-])OC[C@@H](O)[C@@H](O)[C@@H](O)CN1C2=CC(O)=CC=C2CC2=C1NC(=O)NC2=O
- 2,4-dinitrophenol hydride sigma-complex (MNXM819946; seedM:cpd34624), C6H6N2O5, charge 0, SMILES O=C1C=C/C(=[N+](\[O-])O)C/C1=[N+](/[O-])O

The same reaction in each source database:
- ModelSEED rxn44605: Reduced-Factor-F420 + 2,4-dinitrophenol hydride sigma-complex = 2 H+ + Oxidized-Factor-F420 + 2,4-dinitrocyclohexan-1-one
